Drug: Lepzacitinib (USAN)
KEGG drug D12786

Properties:
- Formula: C18H21N5O3
- Exact mass: 355.1644
- Mol weight: 355.39

Efficacy:
- Anti-inflammatory, Janus kinase (JAK) inhibitor

Targets:
- JAK1
- JAK3

Pathways of the targets:
- PI3K-Akt signaling pathway (hsa04151)
- JAK-STAT signaling pathway (hsa04630)
- Th1 and Th2 cell differentiation (hsa04658)
- Th17 cell differentiation (hsa04659)

Interactions:
- DDI search

Class:
- Anti-inflammatory
- DG01985  Disease modifying anti-rheumatic drug (DMARD)
- DG02020  JAK inhibitor

Classification:
- Drug groups > Anti-inflammatory > DG01985  Disease modifying anti-rheumatic drug (DMARD) > DG02020  JAK inhibitor
- Target-based classification of drugs > Protein kinases > Non-receptor tyrosine kinases > JAK family > JAK1
- Target-based classification of drugs > Protein kinases > Non-receptor tyrosine kinases > JAK family > JAK3

Comment:
- Treatment of atopic dermatitis

Cross-references:
- CAS: 2321488-47-3
- PubChem: 497621199
